One subsystem of Koduru2022 - Lactobacillus fermentum ATCC 14931 (BioModels MODEL2210190004), a genome-scale metabolic model of Limosilactobacillus fermentum ATCC 14931: 13 reactions and 14 genes.

1. 3-methylbutanol dehydrogenase, EC 1.1.1.1
   3-methylbutanal + H+ + NADH ⇌ 3-methylbutanol + NAD+  (cytoplasm)
   Genes: COBRAProtein34 [HMPREF0511_RS07650]

2. 2-aceto-2-hydroxybutanoate synthase, EC 2.2.1.6
   2-Oxobutanoate + H+ + Pyruvate → (S)-2-Aceto-2-hydroxybutanoate + CO2  (cytoplasm)
   Genes: COBRAProtein50 [HMPREF0511_RS05050]

3. 2 methylbutanoyl p acyl kinase, EC 2.7.2.1
   2 methylbutanoyl p + ADP → 2-methyl butanoic acid + ATP  (cytoplasm)
   Genes: COBRAProtein51 [HMPREF0511_RS04980]

4. isovaleryl p acyl kinase, EC 2.7.2.1
   ADP + isovaleryl_phosphate → 3-methylbutanoic acid + ATP  (cytoplasm)
   Genes: COBRAProtein51 [HMPREF0511_RS04980]

5. isobutyryl p acyl kinase, EC 2.7.2.1
   ADP + isobutyryl_phosphate → 2-methylpropanoic acid + ATP  (cytoplasm)
   Genes: COBRAProtein51 [HMPREF0511_RS04980]

6. acetolactate decarboxylase, EC 4.1.1.5
   (S)-2-Acetolactate + H+ → (R)-Acetoin + CO2  (cytoplasm)
   Genes: COBRAProtein52 [HMPREF0511_RS04435]

7. acetoin dehydrogenase complex, E1 component, beta subunit, EC 2.3.1.190
   (R)-Acetoin + CoA + NAD+ → Acetaldehyde + Acetyl-CoA + H+ + NADH  (cytoplasm)
   Genes: COBRAProtein54 [HMPREF0511_RS06175] and COBRAProtein53 [HMPREF0511_RS06170] and COBRAProtein55 [HMPREF0511_RS06180] and COBRAProtein56 [HMPREF0511_RS06185]

8. acetoin dehydrogenase, EC 1.1.1.303
   (R)-Acetoin + NAD+ ⇌ Diacetyl + H+ + NADH  (cytoplasm)
   Genes: COBRAProtein61 [HMPREF0511_RS01725]

9. (R,R)-butanediol dehydrogenase, EC 1.1.1.4
   (R,R)-2,3-Butanediol + NAD+ ⇌ (R)-Acetoin + H+ + NADH  (cytoplasm)
   Genes: COBRAProtein125 [HMPREF0511_RS03145]

10. alcohol dehydrogenase (2-Methylbutanol), EC 1.1.1.1
   2-methylbutanol + NAD+ ⇌ 2-Methylbutanal + H+ + NADH  (cytoplasm)
   Genes: COBRAProtein34 [HMPREF0511_RS07650] or COBRAProtein46 [HMPREF0511_RS08585] or COBRAProtein89 [HMPREF0511_RS00965] or COBRAProtein43 [HMPREF0511_RS01240]

11. butyraldehyde:NAD+ oxidoreductase (CoA-acetylating), EC 1.2.1.10
   Butanoyl-CoA + H+ + NADH ⇌ Butanal + CoA + NAD+  (cytoplasm)
   Genes: COBRAProtein46 [HMPREF0511_RS08585]

12. S 3 Hydroxybutanoyl CoA NAD oxidoreductase, EC 1.1.1.35
   Acetoacetyl-CoA + H+ + NADH ⇌ 3hbcoa + NAD+  (cytoplasm)
   Genes: COBRAProtein39 [HMPREF0511_RS05190]

13. S 3 Hydroxybutanoyl CoA NADP oxidoreductase, EC 1.1.1.35
   Acetoacetyl-CoA + H+ + NADPH ⇌ 3hbcoa + NADP+  (cytoplasm)
   Genes: COBRAProtein39 [HMPREF0511_RS05190]

Genes: COBRAProtein34, COBRAProtein50, COBRAProtein51, COBRAProtein52, COBRAProtein54, COBRAProtein53, COBRAProtein55, COBRAProtein56, COBRAProtein61, COBRAProtein46, COBRAProtein89, COBRAProtein43, COBRAProtein125, COBRAProtein39

Subsystem: Butanoate metabolism